UMP biosynthesis via salvage pathway in Shewanella sp. (strain ANA-3)

Class: Pyrimidine metabolism

Sub-pathway: UMP from uracil
Step 1 of 1: Uracil phosphoribosyltransferase, gene upp (Shewana3_2544), UniProt A0KYA2, EC 2.4.2.9
  UMP + diphosphate = 5-phospho-alpha-D-ribose 1-diphosphate + uracil [RHEA:13017]
  Cofactors: Mg(2+)
  Regulation: Allosterically activated by GTP.
  Function: Catalyzes the conversion of uracil and 5-phospho-alpha-D-ribose 1-diphosphate (PRPP) to UMP and diphosphate.
  Evidence for the pathway: by sequence model

Sub-pathway: UMP from uridine
Step 1 of 1: Uridine kinase, gene udk (Shewana3_1762), UniProt A0KW26, EC 2.7.1.48
  uridine + ATP = UMP + ADP + H(+) [RHEA:16825]
  cytidine + ATP = CMP + ADP + H(+) [RHEA:24674]
  Location: Cytoplasm
  Evidence for the pathway: by sequence model
